Type: peptide, approved drug

Targets:
colony stimulating factor 1 receptor [CSF1R] (non-selective; human)
Granulocyte colony-stimulating factor receptor [CSF3R] (agonist, non-selective; human)
Granulocyte macrophage colony-stimulating factor receptor [CSF2RA|CSF2RB] (agonist; human)

Ligand: G-CSF